Glycan: (LFuc)1 (Tag-onic)1
KEGG glycan G10081

Properties
- Mass: 342.3
- Composition: (LFuc)1 (Tag-onic)1

Cross-references
- CCSD
- GlyTouCan: G82307JL
- JCGGDB: JCGG-STR025077
